A KEGG ortholog group

## Pathways
* Virion - Orthopoxvirus (map03268)

## Functional classification
* KEGG Orthology (KO) > Brite Hierarchies > Viral protein families > Viral proteins
* Viral proteins > dsDNA viruses > Poxviridae

This ortholog is Orthopoxvirus A-type inclusion protein A25.
KEGG ortholog K25971
Symbol: A25

## References
* Amegadzie BY et al. Frame-shift mutations within the vaccinia virus A-type inclusion protein gene. Virology 186:777-82 (1992) PMID:1733111
* Chang SJ et al. Vaccinia virus A25 and A26 proteins are fusion suppressors for mature virions and determine strain-specific virus entry pathways into HeLa, CHO-K1, and L cells. J Virol 84:8422-32 (2010) doi:10.1128/JVI.00599-10
